Pathway figure: Cellular pathways for DNA double-strand break repair
Paper: INDEL detection, the ‘Achilles heel’ of precise genome editing: a survey of methods for accurate profiling of gene editing induced indels. Eric Paul Bennett, et al. Nucleic Acids Res. 2020 Dec 2;48(21):11958-11981. PMC7708060, F1
Automatic matches of the figure's words to Homo sapiens gene names (unchecked): BLM, EXO1, PARP1, PAXX, XRCC4, BRCA1, BRCA2, RAD51, RAD52
Automatic matches of the figure's words to Mus musculus gene names (unchecked): nt, Blm, Exo1, Parp1, Paxx, Xrcc4, Brca1, Brca2, Rad51, Rad52

Caption: Cellular pathways for DNA double-strand break repair. Schematic representation of the four major pathways for repair of DNA double-strand breaks: NHEJ (non-homologous end joining), MMEJ (microhomology-mediated end joining), SSA (single-strand annealing) and HR (homologous recombination). Major repair proteins are shown with a focus on mammals. The figure illustrates that the repair pathways are competing. Repair pathway choice is governed by factors that include (i) the relative activities of the various repair proteins (modulated by expression level, the cell cycle etc), (ii) the absence or presence of microhomologies (red sticks) or longer homologies (blue bar) in the vicinity of the DSB and the availability of sister chromatid for homologous repair and (iii) the nature of the DSB (blunt, staggered, 5′ or 3′ overhang). DNA flaps produced and excised during MMEJ and SSA are shown in green. The major repair outcomes of the four pathways with approximate sizes of indels are indicated.
